PPP2R5D (protein phosphatase 2, regulatory subunit B, delta)
Signalling relations curated in SPIKE. Organism: Homo sapiens.

Member of: PP2A-R (family)
Upstream: ATM activates (+) PPP2R5D by phosphorylation [Shouse 2011, PMID 21460856]
Upstream: ATM regulates (effect not stated) PPP2R5D by phosphorylation [Matsuoka 2007, PMID 17525332]
Interacts with: PPFIA1 (IP) [PMID 16189514, 16713569]; NEK1 (Y2H) [PMID 17145710]; SGO2 (Y2H) [PMID 17145710]; SGO1 (Y2H) [PMID 17145710]; CDC25C (Y2H) [PMID 17145710]; PPP2R5A (Y2H) [PMID 17145710]